Data on one enzyme class from the literature (BRENDA)
Reaction: ATP + phytanate + CoA = AMP + diphosphate + phytanoyl-CoA

Muralidharan, F.N.; Muralidharan, V.B. Phytanoyl-CoA ligase activity in rat liver (1986), Biochem. Int., 13, 123-130.
Organisms: Rattus norvegicus
Substrates and products: ATP + phytanate + CoA -> AMP + diphosphate + phytanoyl-CoA; CTP + phytanate + CoA -> CMP + diphosphate + phytanoyl-CoA (low activity compared to ATP); GTP + phytanate + CoA -> GMP + diphosphate + phytanoyl-CoA (low activity compared to ATP); ITP + phytanate + CoA -> IMP + diphosphate + phytanoyl-CoA (low activity compared to ATP); UTP + phytanate + CoA -> UMP + diphosphate + phytanoyl-CoA (low activity compared to ATP)
Metals and ions: Mg2+ (absolutely required, optimal concentration: 60 mM, inhibition at high concentrations); Mn2+ (can replace Mg2+ at 5 mM, inhibition at high concentrations)
Inhibitors (-): AMP (11 mM, 50% inhibition); iodoacetic acid (75 mM, 100% inhibition); NEM (10 mM, 87% inhibition); palmitic acid
Ki: 11 mM for AMP
KM: 0.0286 mM for phytanic acid
Localisation: microsome; mitochondrion
Source tissue: adipose tissue; heart; kidney; liver
pH optimum: 8.7 (Tris-HCl buffer)
Thermal stability: 45 °C (t1/2: 3-5 min)

Pahan, K.; Singh, I. Phytanic acid oxidation: topographical localization of phytanoyl-CoA ligase and transport of phytanic acid into human peroxisomes (1995), J. Lipid Res., 36, 986-997.
Organisms: Homo sapiens
Natural substrates and products: ATP + phytanate + CoA -> ? (phytanoyl-CoA ligase in peroxisomal membrane regulates the oxidation of phytanic acid in peroxisomes by providing phytanoyl-CoA for its transport into peroxisomes)
Substrates and products: ATP + phytanate + CoA -> AMP + diphosphate + phytanoyl-CoA
Localisation: peroxisome (the enzyme is synthesized on the cytoplasmic surface and is translocated through the membrane for its alpha-oxidation to pristanic acid in the matrix of peroxisomes)
Source tissue: liver

Pahan, K.; Gulati, S.; Singh, I. Phytanic acid alpha-oxidation in rat liver mitochondria (1994), Biochim. Biophys. Acta, 1201, 491-497.
Organisms: Rattus norvegicus
Substrates and products: ATP + phytanate + CoA -> AMP + diphosphate + phytanoyl-CoA
Localisation: mitochondrion
Source tissue: liver

Pahan, K.; Cofer, J.; Baliga, P.; Singh, I. Identification of phytanoyl-CoA ligase as a distinct acyl-CoA ligase in peroxisomes from cultured skin fibroblasts (1993), FEBS Lett., 322, 101-104.
Organisms: Homo sapiens
Natural substrates and products: ATP + phytanate + CoA -> ? (activation of phytanic acid to phytanoyl-CoA is prerequisite for its alpha-oxidation)
Substrates and products: ATP + phytanate + CoA -> AMP + diphosphate + phytanoyl-CoA
Localisation: endoplasmic reticulum; mitochondrion; peroxisome
Source tissue: fibroblast (skin, cell culture)

Watkins, P.A.; Howard, A.E.; Gould, S.J.; Avigan, J.; Mihalik, S.J. Phytanic acid activation in rat liver peroxisomes is catalyzed by long-chain acyl-CoA synthetase (1996), J. Lipid Res., 37, 2288-2295.
Organisms: Rattus norvegicus
Organism: rat liver long-chain acyl-CoA synthetase activity and phytanoyl-CoA synthetase activity are catalyzed by one enzyme protein

Enzyme: EC 6.2.1.24: phytanate-CoA ligase.
Class: Ligases > Forming carbon-sulfur bonds > Acid-thiol ligases
Synonyms: Phytanoyl-CoA ligase, Phytanoyl-CoA synthetase, Synthetase, phytanoyl coenzyme A
Muralidharan 1986, Protein: enzyme is different from long chain acyl-CoA ligase, EC 6.2.1.3